GINsim logical model, repository albertoHdzE/CausalBool: NEW-SYNERGY-MODEL_FORMAT-JUNE-2019

Published by Gupta et al in FEBS Letters in 2020 [1], this Boolean model focuses on the regulation of a p21-dependent senescence-apoptosis switch in non-small cell lung cancer, emphasising the roles of two micro-RNAs, as well as of the histone deacetylase HDAC1.


Species
- DNA_Damage: levels 0-1; fixed
- ATM: levels 0-1
- Mdm2: levels 0-1
- p53: levels 0-1
- Wip1: levels 0-1
- p53_A: levels 0-1
- p53_K: levels 0-1
- miR_34a: levels 0-1
- miR_16: levels 0-1
- p21: levels 0-1
- p53INP1: levels 0-1
- c_Myc: levels 0-1
- Cdc25A: levels 0-1
- CDK46_CycD: levels 0-1
- CDK2_CycE: levels 0-1
- RB: levels 0-1
- E2F1: levels 0-1
- Sirt_1: levels 0-1
- HDAC1: levels 0-1
- BMI1: levels 0-1
- PUMA: levels 0-1
- BCL2: levels 0-1
- BAX: levels 0-1
- Caspase3: levels 0-1
- Poliferation: levels 0-1
- Senescence: levels 0-1
- Apoptosis: levels 0-1

Logical rules
- ATM: level 1 if DNA_Damage and (not HDAC1 or not Wip1 or E2F1); otherwise 0
   inputs: DNA_Damage (activates), E2F1 (activates), HDAC1 (inhibits), Wip1 (inhibits)
- Mdm2: level 1 if (not Wip1 or p53) and not ATM; otherwise 0
   inputs: p53 (activates), ATM (inhibits), Wip1 (inhibits)
- p53: level 1 if (ATM or not Sirt_1) and not Mdm2; otherwise 0
   inputs: ATM (activates), Mdm2 (inhibits), Sirt_1 (inhibits)
- Wip1: level 1 if p53_A and not miR_16; otherwise 0
   inputs: p53_A (activates), miR_16 (inhibits)
- p53_A: level 1 if not Sirt_1 and not p53_K and (p53:1 or not p53INP1); otherwise 0
   inputs: p53 (activates), p53_K (inhibits), Sirt_1 (inhibits), p53INP1 (inhibits)
- p53_K: level 1 if not p53_A and (not Sirt_1 or not Wip1) and p53; otherwise 0
   inputs: p53 (activates), p53_A (inhibits), Sirt_1 (inhibits), Wip1 (inhibits)
- miR_34a: level 1 if ATM or p53; otherwise 0
   inputs: p53 (activates), ATM (activates)
- miR_16: level 1 if (ATM or p53) and not HDAC1 and not c_Myc; otherwise 0
   inputs: p53 (activates), ATM (activates), HDAC1 (inhibits), c_Myc (inhibits)
- p21: level 1 if p53_A or ((not HDAC1 or not c_Myc or not BMI1) and not Caspase3); otherwise 0
   inputs: p53_A (activates), Caspase3 (inhibits), HDAC1 (inhibits), BMI1 (inhibits), c_Myc (inhibits)
- p53INP1: level 1 if p53_K or p53_A; otherwise 0
   inputs: p53_A (activates), p53_K (activates)
- c_Myc: level 1 if (E2F1 or not miR_34a) and not RB and not p21; otherwise 0
   inputs: E2F1 (activates), RB (inhibits), p21 (inhibits), miR_34a (inhibits)
- Cdc25A: level 1 if not ATM and not miR_34a; otherwise 0
   inputs: ATM (inhibits), miR_34a (inhibits)
- CDK46_CycD: level 1 if Cdc25A and not miR_34a and not p21 and not miR_16; otherwise 0
   inputs: p21 (inhibits), miR_16 (inhibits), miR_34a (inhibits), Cdc25A (activates)
- CDK2_CycE: level 1 if Cdc25A and E2F1 and not miR_34a and not p21 and not miR_16; otherwise 0
   inputs: E2F1 (activates), p21 (inhibits), miR_16 (inhibits), miR_34a (inhibits), Cdc25A (activates)
- RB: level 1 if not CDK46_CycD and not CDK2_CycE; otherwise 0
   inputs: CDK2_CycE (inhibits), CDK46_CycD (inhibits)
- E2F1: level 1 if (not RB and ((Cdc25A and ATM) or not Sirt_1 or not miR_34a)) or c_Myc; otherwise 0
   inputs: ATM (activates), Sirt_1 (inhibits), RB (inhibits), c_Myc (activates), miR_34a (inhibits), Cdc25A (activates)
- Sirt_1: level 1 if E2F1 and not (miR_34a and HDAC1); otherwise 0
   inputs: E2F1 (activates), HDAC1 (inhibits), miR_34a (inhibits)
- HDAC1: level 1 if (not miR_34a and not Sirt_1) or not DNA_Damage; otherwise 0
   inputs: DNA_Damage (inhibits), Sirt_1 (inhibits), miR_34a (inhibits)
- BMI1: level 1 if not miR_16 and (E2F1 or c_Myc); otherwise 0
   inputs: E2F1 (activates), c_Myc (activates), miR_16 (inhibits)
- PUMA: level 1 if p53_K; otherwise 0
   inputs: p53_K (activates)
- BCL2: level 1 if not PUMA and not miR_34a and not miR_16; otherwise 0
   inputs: PUMA (inhibits), miR_16 (inhibits), miR_34a (inhibits)
- BAX: level 1 if not BCL2 and (p53_K or c_Myc); otherwise 0
   inputs: BCL2 (inhibits), p53_K (activates), c_Myc (activates)
- Caspase3: level 1 if not (BCL2 and p21) and BAX; otherwise 0
   inputs: BCL2 (inhibits), p21 (inhibits), BAX (activates)
- Poliferation: level 1 if CDK2_CycE; otherwise 0
   inputs: CDK2_CycE (activates)
- Senescence: level 1 if p21 and not CDK2_CycE; otherwise 0
   inputs: CDK2_CycE (inhibits), p21 (activates)
- Apoptosis: level 1 if Caspase3; otherwise 0
   inputs: Caspase3 (activates)